Synthesis: reactions of human microbiome metabolites

Source: MiMeDB, the Microbial Metabolites Database

Reactions (main precursor => main product)
PE(18:1(9Z)/16:0) => Ethanolamine; enzyme: Cardiolipin synthase C; found in 1 microbe, among them Escherichia coli; source PathBank
PG(15:0cyclo/15:0cyclo) => Glycerol; enzyme: Cardiolipin synthase A; found in 1 microbe, among them Escherichia coli; source PathBank
PG(16:1(9Z)/19:0cycv8c) => Glycerol; enzyme: Cardiolipin synthase A; found in 1 microbe, among them Escherichia coli; source PathBank
PG(18:1(9Z)/15:0cycw5) => Glycerol; enzyme: Cardiolipin synthase A; found in 1 microbe, among them Escherichia coli; source PathBank
Pyruvic acid => 2-Acetolactate; enzyme: Acetolactate synthase isozyme 2 large subunit; found in 1 microbe, among them Escherichia coli; source PathBank
Precorrin 2 => Sirohydrochlorin; enzyme: Siroheme synthase; found in 1 microbe, among them Escherichia coli; source PathBank
3,4-Dihydroxy-2-butanone-4-P => 6,7-Dimethyl-8-(1-D-ribityl)lumazine; enzyme: Riboflavin synthase; found in 1 microbe, among them Escherichia coli; source PathBank
S-Adenosylmethionine => Formic acid; enzyme: Phosphomethylpyrimidine synthase; found in 1 microbe, among them Escherichia coli; source PathBank
2-((2R,5Z)-2-Carboxy-4-methylthiazol-5(2H)-ylidene)ethyl phosphate => Thiamine monophosphate; enzyme: Thiamine-phosphate synthase; found in 1 microbe, among them Escherichia coli; source PathBank
Hydrogen carbonate => 5-Phosphoribosyl-5-carboxyaminoimidazole; enzyme: N5-carboxyaminoimidazole ribonucleotide synthase; found in 1 microbe, among them Escherichia coli; source PathBank
Cadaverine => 5'-Methylthioadenosine; enzyme: Polyamine aminopropyltransferase; found in 1 microbe, among them Escherichia coli; source PathBank
Putrescine => Spermidine; enzyme: Polyamine aminopropyltransferase; found in 1 microbe, among them Escherichia coli; source PathBank
L-Tyrosine => L-Methionine; enzyme: 2-iminoacetate synthase; found in 1 microbe, among them Escherichia coli; source PathBank
D-Glyceraldehyde 3-phosphate => 1-Deoxy-D-xylulose 5-phosphate; enzyme: 1-deoxy-D-xylulose-5-phosphate synthase; found in 1 microbe, among them Escherichia coli; source PathBank
1-Deoxy-D-xylulose 5-phosphate => 2-((2R,5Z)-2-Carboxy-4-methylthiazol-5(2H)-ylidene)ethyl phosphate; enzyme: Thiazole synthase; found in 1 microbe, among them Escherichia coli; source PathBank
Isochorismate => 2,3-Dihydro-2,3-dihydroxybenzoic acid; enzyme: Enterobactin synthase component B; found in 1 microbe, among them Escherichia coli; source PathBank
2,3-dihydroxybenzoic acid => (2,3-Dihydroxybenzoyl)adenylic acid; enzyme: Enterobactin synthase component E; found in 1 microbe, among them Escherichia coli; source PathBank
(2,3-Dihydroxybenzoyl)adenylic acid => Hydrogen Ion; enzyme: Enterobactin synthase component E; found in 1 microbe, among them Escherichia coli; source PathBank
L-Glutamic acid => gamma-Glutamyl-L-putrescine; enzyme: Gamma-glutamylputrescine synthetase PuuA; found in 1 microbe, among them Escherichia coli; source PathBank
a-Kdo-(2->4)-a-Kdo-(2->6)-lipid IVA => KDO2-(palmitoleoyl)-lipid IVA; enzyme: Lipid A biosynthesis palmitoleoyltransferase; found in 1 microbe, among them Escherichia coli; source PathBank
KDO2-(palmitoleoyl)-lipid IVA => KDO2-lipid A, cold adapted; enzyme: Lipid A biosynthesis myristoyltransferase; found in 1 microbe, among them Escherichia coli; source PathBank
Methylphosphonate => Adenine; enzyme: Alpha-D-ribose 1-methylphosphonate 5-triphosphate synthase subunit PhnL; found in 1 microbe, among them Escherichia coli; source PathBank
Adenosine => Adenine; enzyme: Riboflavin synthase; found in 1 microbe, among them Escherichia coli; source PathBank
Dephospho-CoA => Adenine; enzyme: 2-(5''-triphosphoribosyl)-3'-dephosphocoenzyme-A synthase; found in 1 microbe, among them Escherichia coli; source PathBank
Glucose 6-phosphate => Uridine 5'-diphosphate; enzyme: Trehalose-6-phosphate synthase; found in 1 microbe, among them Escherichia coli; source PathBank
Acetic acid => Adenosine monophosphate; enzyme: Acetyl-coenzyme A synthetase; found in 1 microbe, among them Escherichia coli; source PathBank
S-Adenosylmethionine => L-Methionine; enzyme: Lipoyl synthase; found in 1 microbe, among them Escherichia coli; source PathBank
S-Adenosylmethionine => S-Adenosylhomocysteine; enzyme: Cyclopropane-fatty-acyl-phospholipid synthase; found in 1 microbe, among them Escherichia coli; source PathBank
L-Aspartic acid => L-Glutamic acid; enzyme: Asparagine synthetase [glutamine-hydrolyzing] 1; found in 1 microbe; source PathBank
L-Aspartic acid => L-Asparagine; enzyme: Asparagine synthetase [glutamine-hydrolyzing] 1; found in 1 microbe; source PathBank
Oxoglutaric acid => L-Glutamic acid; enzyme: Glutamate synthase [NADH]; found in 1 microbe, among them Saccharomyces cerevisiae; source PathBank
Diaminopimelic acid => Dethiobiotin; enzyme: Dethiobiotin synthetase; found in 1 microbe; source PathBank
S-Adenosylmethionine => Biotin; enzyme: Biotin synthase, mitochondrial; found in 1 microbe, among them Saccharomyces cerevisiae; source PathBank
Putrescine => Spermidine; enzyme: Spermidine synthase SPE3; found in 1 microbe, among them Saccharomyces cerevisiae; source PathBank
L-Methionine => S-Adenosylmethionine; enzyme: S-adenosylmethionine synthase 1; found in 1 microbe, among them Saccharomyces cerevisiae; source PathBank
Spermidine => Spermine; enzyme: Spermine synthase SPE4; found in 1 microbe; source PathBank
Hydrogen sulfide => Acetic acid; enzyme: Homocysteine/cysteine synthase; found in 1 microbe, among them Saccharomyces cerevisiae; source PathBank
L-Serine => L-Cystathionine; enzyme: Cystathionine beta-synthase; found in 1 microbe; source PathBank
Glycine => Glutathione; enzyme: Glutathione synthetase GSH2; found in 1 microbe; source PathBank
5,10-Methylene-THF => 5,10-Methenyltetrahydrofolic acid; enzyme: C-1-tetrahydrofolate synthase, mitochondrial; found in 1 microbe; source PathBank
5,10-Methenyltetrahydrofolic acid => N10-Formyl-THF; enzyme: C-1-tetrahydrofolate synthase, mitochondrial; found in 1 microbe; source PathBank
N10-Formyl-THF => Formic acid; enzyme: C-1-tetrahydrofolate synthase, mitochondrial; found in 1 microbe; source PathBank
O-Phosphohomoserine => L-Threonine; enzyme: Threonine synthase; found in 1 microbe; source PathBank
Phytosphingosine => N-hexacosanoyl-C20-4-hydroxysphinganine; enzyme: Ceramide synthase subunit LIP1; found in 1 microbe; source PathBank
Phytosphingosine => N-Tetracosanoylphytosphingosine; enzyme: Ceramide synthase subunit LIP1; found in 1 microbe; source PathBank
Phytosphingosine => Cer 18:0;3/22:0;0; enzyme: Ceramide synthase subunit LIP1; found in 1 microbe; source PathBank
Chitin => Chitin; enzyme: Chitin synthase 1; found in 1 microbe; source PathBank
7,8-Dihydroneopterin => Glycolaldehyde; enzyme: Folic acid synthesis protein FOL1; found in 1 microbe; source PathBank
6-Hydroxymethyl dihydropterin => 6-Hydroxymethyl-dihydropterin pyrophosphate; enzyme: Folic acid synthesis protein FOL1; found in 1 microbe, among them Saccharomyces cerevisiae; source PathBank
p-Aminobenzoic acid => 7,8-Dihydropteroic acid; enzyme: Folic acid synthesis protein FOL1; found in 1 microbe
L-Glutamine => L-Glutamic acid; enzyme: Aminodeoxychorismate synthase; found in 1 microbe, among them Saccharomyces cerevisiae; source PathBank
L-Glutamic acid => 7,8-dihydrofolate monoglutamate; enzyme: Dihydrofolate synthetase; found in 1 microbe; source PathBank
Phosphoribosyl-AMP => PhosphoribosylformiminoAICAR-phosphate; enzyme: Histidine biosynthesis trifunctional protein; found in 1 microbe, among them Saccharomyces cerevisiae; source PathBank
1-(5-phosphoribosyl)-ATP => Phosphoribosyl-AMP; enzyme: Histidine biosynthesis trifunctional protein; found in 1 microbe, among them Saccharomyces cerevisiae; source PathBank
L-Glutamine => L-Glutamic acid; enzyme: Imidazole glycerol phosphate synthase hisHF; found in 1 microbe, among them Saccharomyces cerevisiae; source PathBank
L-Histidinol => L-Histidinal; enzyme: Histidine biosynthesis trifunctional protein; found in 1 microbe; source PathBank
L-Histidinal => L-Histidine; enzyme: Histidine biosynthesis trifunctional protein; found in 1 microbe; source PathBank
Glyoxylic acid => Malic acid; enzyme: Malate synthase 2; found in 1 microbe, among them Saccharomyces cerevisiae; source PathBank
Oxalacetic acid => Citric acid; enzyme: Citrate synthase, peroxisomal; found in 1 microbe, among them Saccharomyces cerevisiae; source PathBank
Oxoglutaric acid => (2R)-Homocitric acid; enzyme: Homocitrate synthase, mitochondrial; found in 1 microbe; source PathBank
Oxoglutaric acid => (2R)-Homocitric acid; enzyme: Homocitrate synthase, cytosolic isozyme; found in 1 microbe; source PathBank
L-Glutamine => L-Glutamic acid; enzyme: Glutamine-dependent NAD(+) synthetase; found in 1 microbe; source PathBank
Phytosphingosine => N-stearoylphytosphingosine; enzyme: Ceramide synthase subunit LIP1; found in 1 microbe; source PathBank
Phytosphingosine => N-icosanoylphytosphingosine; enzyme: Ceramide synthase subunit LIP1; found in 1 microbe; source PathBank
L-Glutamine => L-Glutamic acid; enzyme: Anthranilate synthase component 1; found in 1 microbe
Indoleglycerol phosphate => Indole; enzyme: Tryptophan synthase; found in 1 microbe, among them Saccharomyces cerevisiae; source PathBank
L-Serine => L-Tryptophan; enzyme: Tryptophan synthase; found in 1 microbe, among them Saccharomyces cerevisiae; source PathBank
2,5-Diamino-6-(1-D-ribitylamino)pyrimidin-4(3H)-one 5'-phosphate => 5-Amino-2,6-dioxy-4-(5'-phospho-D-ribitylamino)pyrimidine; enzyme: Bifunctional protein RIB2; found in 1 microbe; source PathBank
D-Ribulose 5-phosphate => Formic acid; enzyme: 3,4-dihydroxy-2-butanone 4-phosphate synthase; found in 1 microbe; source PathBank
5-Amino-6-ribitylamino uracil => 6,7-Dimethyl-8-(1-D-ribityl)lumazine; enzyme: 6,7-dimethyl-8-ribityllumazine synthase; found in 1 microbe; source PathBank
6,7-Dimethyl-8-(1-D-ribityl)lumazine => Riboflavin; enzyme: Riboflavin synthase; found in 1 microbe; source PathBank
Flavin mononucleotide => FAD; enzyme: Flavin adenine dinucleotide synthase; found in 1 microbe; source PathBank
Adenosine monophosphate => Acetyl adenylate; enzyme: Acetyl-coenzyme A synthetase 2; found in 1 microbe; source PathBank
Acetyl adenylate => Acetic acid; enzyme: Acetyl-coenzyme A synthetase 2; found in 1 microbe, among them Saccharomyces cerevisiae; source PathBank
2-Isopropylmalic acid => alpha-Ketoisovaleric acid; enzyme: 2-isopropylmalate synthase; found in 1 microbe; source PathBank
Water => (2R)-Homocitric acid; enzyme: Homocitrate synthase, mitochondrial; found in 1 microbe; source PathBank
Tetrahydrofolic acid => N10-Formyl-THF; enzyme: Bifunctional purine biosynthesis protein ADE17; found in 1 microbe; source PathBank
dUMP => Dihydrofolic acid; enzyme: Thymidylate synthase; found in 1 microbe; source PathBank
O-Succinyl-L-homoserine => Succinic acid; enzyme: Cystathionine gamma-synthase; found in 1 microbe; source PathBank
Selenocysteine => Acetic acid; enzyme: Cystathionine gamma-synthase; found in 1 microbe, among them Saccharomyces cerevisiae; source PathBank